MNXR160206: reaction in the MetaNetX namespace

Reaction: 3-oxo-palmitoyl-coa (MNXM1093450) + NADH (MNXM10) = (S)-3-Hydroxyhexadecanoyl-CoA (MNXM1093505) + NAD(+) (MNXM8)
Not balanced or not checked.
Compounds:
- 3-oxo-palmitoyl-coa (MNXM1093450; biggM:o3xopalmcoa)
- NADH (MNXM10; chebi:57945), C21H27N7O14P2, charge -2, SMILES NC(=O)C1=CN([C@@H]2O[C@H](COP(=O)([O-])OP(=O)([O-])OC[C@H]3O[C@@H](N4C=NC5=C4N=CN=C5N)[C@H](O)[C@@H]3O)[C@@H](O)[C@H]2O)C=CC1
- (S)-3-Hydroxyhexadecanoyl-CoA (MNXM1093505; biggM:p3almcoa)
- NAD(+) (MNXM8; chebi:57540), C21H26N7O14P2, charge -1, SMILES NC(=O)C1=CC=C[N+]([C@@H]2O[C@H](COP(=O)([O-])OP(=O)([O-])OC[C@H]3O[C@@H](N4C=NC5=C4N=CN=C5N)[C@H](O)[C@@H]3O)[C@@H](O)[C@H]2O)=C1

The same reaction in each source database:
- BiGG P3OR: H+ + Nicotinamide adenine dinucleotide - reduced + 3-oxo-palmitoyl-coa = Nicotinamide adenine dinucleotide + (S)-3-Hydroxyhexadecanoyl-CoA
